Phenol degradation in Pseudomonas sp. (strain EST1001)

Class: Aromatic compound metabolism

Member: Phenol 2-monooxygenase, gene pheA, UniProt P31020, EC 1.14.13.7
  phenol + NADPH + O2 + H(+) = catechol + NADP(+) + H2O [RHEA:17061]
  Cofactors: FAD
